# Copper histidinate (USAN)
KEGG drug D13117
Also called: Zycubo (TN)

## Properties
  Formula: (C6H8N3O2)2. Cu
  Exact mass: 371.0529
  Mol weight: 371.84

## Efficacy
  Supplement (copper)

## Diseases
  Menkes disease

## Classification
  New drug approvals in the USA [br08319.html] > New molecular entities and new therapeutic biological products
  New drug approvals in the USA, Europe and Japan [br08328.html] > Approval dates by FDA, EMA and PMDA

## Comment
  Treatment of Menkes disease
  Product: D13117<US>

## Cross-references
  CAS: 13870-80-9
  PubChem: 513131721
